ADAM10 (ADAM metallopeptidase domain 10)
Signalling relations curated in SPIKE. Organism: Homo sapiens.

Downstream: ADAM10 activates (+) APP by proteolytic processing [Asai 2003, PMID 12535668]
Interacts with: PDIA3 (IP) [PMID 17170699]